Reaction: 2 nitric oxide (CHEBI:16480) + FMNH2 (CHEBI:16048) => water (CHEBI:15377) + dinitrogen oxide (CHEBI:17045) + FMN (CHEBI:17621)

Catalytic residues:
- His25 (His25 in PDB 1ycf chain A, CATH 3.60.15.10): proton shuttle (general acid/base)
- His81 (His81 in PDB 1ycf chain A, CATH 3.60.15.10): metal ligand
- His228 (His228 in PDB 1ycf chain A, CATH 3.60.15.10): metal ligand
- Asp85 (Asp85 in PDB 1ycf chain A, CATH 3.60.15.10): metal ligand
- Glu83 (Glu83 in PDB 1ycf chain A, CATH 3.60.15.10): metal ligand
- His148 (His148 in PDB 1ycf chain A, CATH 3.60.15.10): metal ligand
- Asp167 (Asp167 in PDB 1ycf chain A, CATH 3.60.15.10): metal ligand
- Tyr195 (Tyr195 in PDB 1ycf chain A, CATH 3.60.15.10): proton shuttle (general acid/base)

Mechanism proposal 1 (rating 3 of 3): The resting enzyme has an Fe(II)Fe(II) (diferrous) centre. Coordination of two molecules of NO (one for each Fe(II)) occurs. A diferrous dinitrosyl complex is produced. The FMNH2 reduces the diferrous dinitrosyl. The diiron centre is now Fe(II)Fe(II), but the nitrosyl ligands have an extra electron each. Tyr 195 and His 25 protonate the oxygen atoms of the nitrosyl ligand and finally, the ligands react to give N2O and H2O, leaving the enzyme with the diferrous centre again.
Step 1. 
References: (PMID:15850383); (PMID:12627946); (PMID:16957917); (PMID:24828196)

The enzyme is nitric-oxide reductase (FMN) (EC 1.7.-.-), M-CSA entry 497. Reference protein: fprA (Q9FDN7) of Moorella thermoacetica (strain ATCC 39073 / JCM 9320).
Moorella thermoacetica is a strictly anaerobic bacterium that utilises dissimilatory nitrate reduction for growth. It contains an A-type flavoprotein (FprA) that catalyses the reduction of nitric oxide to nitrogen dioxide, using FMN and a non-heme, non-sulphur diiron site.
